MNXR159118: Lecithin-Cholesterol Acyltransferase, Formation of 1-Octadeca-Trienoylglycerophosphocholine

Reaction: Cholesterol ester (from FULLR2) + 1-Octadeca-Trienoylglycerophosphocholine, Sn1-Lpc (18:3, Delta 9, 12, 15) = cholesterol + phosphatidylcholine(1+)
Not balanced or not checked.

The same reaction in each source database:
- BiGG LCAT30e (Lecithin-Cholesterol Acyltransferase, Formation of 1-Octadeca-Trienoylglycerophosphocholine): Cholesterol ester (from FULLR2) + 1-Octadeca-Trienoylglycerophosphocholine, Sn1-Lpc (18:3, Delta 9, 12, 15) = Chsterol c + Phosphatidylcholine (homo sapiens)
